A KEGG ortholog group

Functional classification:
KEGG Orthology (KO) > Not Included in Pathway or Brite > Unclassified: signaling and cellular processes > Cell growth

The ortholog described above: spore germination protein
KEGG ortholog K06309
Symbol: yfkT

Genes in model organisms:
Bacillus subtilis subsp. subtilis 168: yfkT

References:
Paidhungat M and Setlow P. Role of ger proteins in nutrient and nonnutrient triggering of spore germination in Bacillus subtilis. J Bacteriol 182:2513-9 (2000) doi:10.1128/JB.182.9.2513-2519.2000
